Lactonization or glucuronidation of statins
The Role of Structure and Biophysical Properties in the Pleiotropic Effects of Statins. Christopher Murphy, et al. Int J Mol Sci. 2020 Nov;21(22):8745. PMC7699354, F7

Lactonization or glucuronidation of statins. Conversion of statin acids into statin lactones is mediated by UDP-glucuronosyl transferase (UGT), or by the CoASH-dependent pathway. This reaction is reversible and occurs via hydrolysis of the lactone by esterases or paraoxonases. Statins have an oxidative interconversion pathway which involves the Cytochrom P450 family. Reprinted from Pharmacology and Therapeutics, 112, Shitara and Sugiyama, Pharmacokinetic and pharmacodynamic alterations of 3-hydroxy-3-methylglutaryl coenzyme A (HMG-CoA) reductase inhibitors: Drug–drug interactions and interindividual differences in transporter and metabolic enzyme functions, 35, [] Copyright (2006), with permission from Elsevier.
